S-(hydroxymethyl)bacillithiol (cpd32688) in ModelSEED biochemistry

formula C14H23N2O11S, charge -1, mass 427.402; SMILES [NH3+][C@@H](CSCO)C(=O)N[C@H]1[C@@H](O[C@@H](CC(=O)[O-])C(=O)[O-])O[C@H](CO)[C@@H](O)[C@@H]1O; InChIKey IFTMXGMCCGLTEN-PDOSMWEUSA-M

MetaCyc CPD-20111

Formed in:
- Formaldehyde + BSH => S-(hydroxymethyl)bacillithiol (rxn42075)
Consumed in:
- NAD + S-(hydroxymethyl)bacillithiol <=> NADH + 2 H+ + S-formylbacillithiol (rxn44708, EC 1.1.1.306)